Caption: Heme biosynthesis. Schematic illustrating the interaction of the heme biosynthesis pathway with exogenous 5-aminolevulinic acid to give intracellular Protoporphyrin IX.
Paper: Advances in Bio-Optical Imaging for the Diagnosis of Early Oral Cancer. Malini Olivo, et al. Pharmaceutics. 2011 Sep;3(3):354-378. PMC3857071, F1
Pathway figure: Heme biosynthesis
